Involvement of the target of rapamycin (mTOR) pathway in human disease syndromes
Amino acids and mTORC1: from lysosomes to disease. Alejo Efeyan, et al. Trends Mol Med. ;18(9):524-533. PMC3432651, F2

Involvement of the target of rapamycin (mTOR) pathway in human disease syndromes. Germline mutations that affect target of rapamycin complex 1 (mTORC1) activity are found in syndromes associated with deregulated cell growth. Tuberous sclerosis, Von Hippel–Lindau disease (VHL), and Peutz–Jeghers syndrome directly affect mTORC1 activation without impacting PI3K (phosphatidylinositol 3-kinase)-Akt, whereas neurofibromatosis and the Cowden, Proteus, and Bannayan–Riley–Ruvalcaba syndromes involve PI3K-Akt dysregulation, indirectly leading to hyperactivation of mTORC1 and also affecting other downstream effectors. Remarkably, a rare syndrome associated with an almost complete loss of function of the Ragulator component LAMTOR2/p14 is the only known syndrome that affects amino acid-dependent activation of mTORC1, and the only syndrome that leads to mTORC1 hypoactivity.

Text mining of the figure suggests these Homo sapiens genes: PTEN, NF1, NF2, RHEB, VHL
